LINC00173 (Homo sapiens): relations recorded in Comparative Toxicogenomics Database
Pathway Commons computed the links between genes from records about chemicals. Many just mean that two genes share a chemical or a treatment in the cited papers.

LINC00173 has its expression controlled by NOG [PMID 27188386]; PIK3CA [PMID 20453058].
LINC00173 is affected by 3-methylcholanthrene [PMID 20348232]; 5-aza-2'-deoxycytidine [PMID 23300844]; Aflatoxin B2 alpha [PMID 30157460]; acrylamide [PMID 32763439]; all-trans-retinoic acid [PMID 33167477]; benzene [PMID 35135009]; benzo[a]pyrene [PMID 27901495]; cisplatin [PMID 23300844]; dorsomorphin [PMID 27188386]; entinostat [PMID 26272509, 27188386]; gold molecular entity [PMID 34973136]; hydroquinone [PMID 35135009]; nickel atom [PMID 24768652, 25583101]; propanal [PMID 26079696]; trichostatin A [PMID 24935251]; valproic acid [PMID 23179753, 24935251, 25979313, 28001369].
LINC00173 is in a complex with AHR.